Pathway figure: The mTOR-signaling pathway in ASD
Paper: The Gut-Immune-Brain Axis in Autism Spectrum Disorders; A Focus on Amino Acids. Joris H. J. van Sadelhoff, et al. Front Endocrinol (Lausanne). 2019;10:247. PMC6477881, Figure 2
Candidate Homo sapiens genes, from OCR of the figure and alias matching: NF1, PTEN, PDK1, TSC1, TSC2, RHEB, MTOR, EIF4E

Caption: Schematic representation of the mTOR-signaling pathway in ASD. Mutations in various components involved in the mTOR signaling pathway such as PTEN, Nf1, TSC, eIF4E, FMRP (indicated by red circles) affect the protein synthesis machinery, leading to the development of ASD. Adapted from Ehninger et al. (, ). With permission of Dr. J. Wu.
